Automatic matches of the figure's words to Homo sapiens gene names (unchecked): CASP3, CAD, RHOA, GNG3, NKX3-1, CBLB, FGF7, MTOR, SMO, PTCH2, VEGFA, ARAF, RAC1, CUL2, MITF, CDK2, MECOM, SHC4, CD2AP, ILK, PIK3R1, RHO, PXN, RHOG, CRK, ARPC1B

Caption: DE miRNAs and mirPath V.3—KEGG predicted functional pathways (KEGG pathway # mmu05200 and mmu05100). (A) A total of 37 genes (identified by KEGG) were involved in the pathways in cancer and (B) 10 genes were involved in the bacterial invasion of epithelial cells signaling pathway during 16 weeks of F. nucleatum infection. Red boxes indicate genes with significantly increased expression during pathways in cancer and bacterial invasion of epithelial cells. Green boxes indicate no change in gene expression. Many pathogenic bacteria can invade phagocytic and non-phagocytic cells and colonize them intracellularly, then become disseminated to other cells. Invasive bacteria induce their uptake by non-phagocytic host cells (e.g., epithelial cells) using two mechanisms referred to as the zipper model and trigger model. Listeria, Staphylococcus, Streptococcus, and Yersinia are examples of bacteria that can enter using the zipper model. These bacteria express proteins on their surfaces that interact with cellular receptors, starting signaling cascades that result in close apposition of the cellular membrane around the entering bacteria. Shigella and Salmonella are examples of bacteria entering cells using the trigger model. An arrow indicates a molecular interaction and a line without an arrowhead indicates a molecular interaction that results in inhibition
Paper: Exploring the complex interplay between oral Fusobacterium nucleatum infection, periodontitis, and robust microRNA induction, including multiple known oncogenic miRNAs. Syam Jeepipalli, et al. mSystems. 2025 Jul;10(7). PMC12282186, F3
Pathway figure: DE miRNAs and mirPath V
